Pathway figure: The mechanisms underlying the control of lipid metabolism by iodothyronines in the hepatic cell: A summary of the possible signaling pathways involved in iodothyronine actions is presented
Paper: Lipid lowering effects of iodothyronines: In vivo and in vitro studies on rat liver. Laura Vergani. World J Hepatol. 2014 Apr 27;6(4):169-177. PMC4009472, F2

Caption: Schematic representation of the mechanisms underlying the control of lipid metabolism by iodothyronines in the hepatic cell: A summary of the possible signaling pathways involved in iodothyronine actions is presented. The classic “receptor-mediated” pathway describes the action of iodothyronines through the thyroid hormone receptors (TR). The “non receptor-mediated” pathway occurs through the interaction of iodothyronines with different cellular targets. FFA: Free fatty acids; LD: Lipid droplet; AOX: Acyl-CoA oxidase; ATGL: Adipose triglyceride lipase; CPT: Carnitine palmitoyl-transferase 1; FAS: fatty acid synthase.
